Reaction catalysed:
- (2E,6E)-farnesyl diphosphate = germacrene C + diphosphate
Rhea reactions: (2E,6E)-farnesyl diphosphate = germacrene C + diphosphate (RHEA:28302)
Cofactors recorded on its proteins: Mg(2+) (2), Mn(2+) (1)
Pathways recorded on its proteins:
- Secondary metabolite biosynthesis; terpenoid biosynthesis (1)

Swiss-Prot proteins (2 in 2 organisms):
- Solanum lycopersicum (Tomato) (Lycopersicon esculentum): TPS9 (O64961)
- Valeriana officinalis (Valerian) (Garden heliotrope): TPS1 (J9RLZ7)

This is EC 4.2.3.60, germacrene C synthase.
Class: Lyases (EC 4.-.-.-) > Carbon-oxygen lyases (EC 4.2.-.-) > Acting on phosphates (EC 4.2.3.-)
